MNXR122072: steroid 22S-hydroxylase

Reaction: (22S)-22-hydroxycholestanol (MNXM13510) + an oxidized flavin (MNXM729100) + H2O (WATER) = a reduced flavin (MNXM728238) + O2 (MNXM735438) + epidihydrocholesterin (MNXM737274)
Not balanced or not checked.
EC numbers: 1.14.14.178 (steroid 22S-hydroxylase)

The same reaction in each source database:
- MetaCyc RXN-7878: epi-cholestanol + dioxygen + a reduced [NADPH-hemoprotein reductase] => (22S)-22-hydroxycholestanol + H2O + an oxidized [NADPH-hemoprotein reductase]
